PSMC3IP: pathway-derived functional interactions
Reactome functional interaction network. Organism: Homo sapiens.

- PSMC3IP acts on [activation] ATM, BRCA1, BRCA2, CDK4, DMC1, H2AX, H3-4, H4C1, RAD51, RPA1, RPA2, RPA3.
- PSMC3IP is functionally linked, without direction, to [same complex] MND1.